Pathway: selenocysteinyl-tRNA(Sec) biosynthesis
Organism: Thermosynechococcus vestitus (strain NIES-2133 / IAM M-273 / BP-1)

Class: Aminoacyl-tRNA biosynthesis

Sub-pathway: L-seryl-tRNA(Sec) from L-serine and tRNA(Sec)
Step 1 of 1: Serine--tRNA ligase, gene serS (tlr1552), UniProt Q8DIN0, EC 6.1.1.11
  tRNA(Ser) + L-serine + ATP = L-seryl-tRNA(Ser) + AMP + diphosphate + H(+) [RHEA:12292]
  tRNA(Sec) + L-serine + ATP = L-seryl-tRNA(Sec) + AMP + diphosphate + H(+) [RHEA:42580]
  Location: Cytoplasm
  Evidence for the pathway: by sequence model
